Organism: Saccharomyces cerevisiae S288C
EC: 2.3.1.34, 2.3.1.36
Location: Cytoplasm. Nucleus
General function: Involved in N-acetyltransferase activity
Specific function: N-acetyltransferase whose physiological acetyl acceptor substrate is still unknown. In vitro, histone acetylation is very weak

Metabolites
Coenzyme A; D-Serine; Acetyl-CoA; propionyl-CoA; D-Histidine; D-Threonine; D-Tyrosine; N-Acetyl-DL-serine; D-Methionine; N-Acetyl-D-cysteine; D-2-aminopentanoic acid; N-acetyl-D-tryptophan; N-Acetyl-D-leucine; N-acetyl-D-proline; D-Cystine; D-Asparagine; D-Isoleucine; N-Acetyl-D-alanine; N-Acetyl-D-phenylalanine; N-Acetyl-D-valine; D-Proline; D-Cysteine; D-Glutamine; N-acetyl-D-methionine; D-Alanine; D-Phenylalanine; N-Acetyl-D-tyrosine; D-Leucine; D-Tryptophan; D-Valine; Norleucine

Gene Ontology
Function: transferase activity; transferase activity, transferring acyl groups; transferase activity, transferring acyl groups other than amino-acyl groups; acyltransferase activity; acetyltransferase activity; N-acetyltransferase activity; catalytic activity
Process: metabolic process

References
PMID 9169868, PMID 14562095, PMID 14562106, PMID 15375647, PMID 10600387

Protein: N-acetyltransferase HPA3 (HPA3, YEL066W, UniProt P39979)